Reaction: H2O + 2-Naphthyl-beta-D-xylopyranoside <-> beta-D-Xylose + beta-Naphthol (SABIO-RK)

Aspergillus awamori: xylan 1,4-beta-xylosidase (EC 3.2.1.37).
  2-Naphthyl-beta-D-xylopyranoside + H2O => beta-Naphthol + beta-D-Xylose; rate law Michaelis-Menten; pKa 9.51, Km(2-Naphthyl-beta-D-xylopyranoside) 0.0001 ± 1e-05 M, kcat/Km(2-Naphthyl-beta-D-xylopyranoside) 1.306e+05 ± 1e+04 M^-1 s^-1, kcat 13.1 ± 1.5 s^-1
Geobacillus stearothermophilus: xylan 1,4-beta-xylosidase (EC 3.2.1.37), xynB (Q9ZFM2). Source: Biochemical characterization and identification of the catalytic residues of a family 43 beta-D-xylosidase from Geobacillus stearothermophilus T-6 (PMID 15628881).
  2-Naphthyl-beta-D-xylopyranoside + H2O => beta-Naphthol + beta-D-Xylose
  values for wildtype, pH 7.0, 40.0 °C: kcat/Km(2-Naphthyl-beta-D-xylopyranoside) 130 M^-1 s^-1